Cyclosporine (part 2 of 7)
Homo sapiens, Comparative Toxicogenomics Database, MeSH D016572

- NABP1, NAP1L1, NCF2, NCK2, NCOA7, NDRG4, NEURL3, NEXN, NFASC, NIBAN2, NINJ2, NIPA1, NLN, NNMT, NPDC1, NPPB, NPTX2, NPTXR, NRP1, NUAK2, NUDT11, NXN, OSGIN2, OXCT1, OXTR, P2RX5, PAM, PCNX4, PDE5A, PDGFC, PDGFRA, PF4V1, PHLDA1, PHLPP2, PLCE1, PLK2, PLXNA2, PMM1, PNMA8A, POLB, PPIB, PPP1R18, PPP2R1B, PRAG1, PRAP1, PRKAA2, PROM1, PRR7, PRRG1, PRSS12, PRSS3, PSG2, PSG5, PSMB2, PSMB6, PSMB7, PSMC4, PTBP2, PTGDS, PTGFR, PTHLH, PWAR6, QPCT, RAB11FIP1, RAB31, RAB6B, RAP1GAP, RASGEF1B, RASSF2, RBM38, RBPMS, RCAN2, RGL1, RGS10, RGS2, RGS3, RGS9, RHBDF2, RHOQ, RIT1, RND3, RNF144B, RNF19A, RNF38, RNF44, RPL23AP32, RRAS2, SALL4, SAMD4A, SAMTOR, SBSPON, SCAF11, SCARB2, SCML4, SCRN1, SCTR, SERPINA1, SGMS1, SH3BP5, SLC12A2, SLC16A14, SLC17A1, SLC17A5, SLC35F2, SLC43A3, SLC4A2, SLC4A3, SLC75A1, SMAD5, SMAD5-AS1, SMAD6, SMAD7, SMCO4, SMPDL3B, SMURF2, SNAI2, SNAP25, SNAPC4, SNX30, SOCS2, SPAG1, SPATS2L, SPECC1, SPNS2, SPSB1, SRPX, SRPX2, SSUH2, STAG1, STAT4, STK26, STK39, SULF1, SULT1B1, SWAP70, SYCE1L, SYNGR1, SYNGR3, SYTL2, SYTL5, TACSTD2, TBX15, TCF7L1, TCIM, TEAD1, TFEB, TGFB2, TGFB3, TGFBI, TGM1 (PMID 27989131)
- THSD7A, TIAM2, TIGAR, TIMP2, TMEM156, TMEM164, TMEM178B, TMEM217, TMEM237, TNFRSF10D, TNFSF11, TPM2, TPRN, TRIM23, TRIM45, TRIP6, TRPM8, TRPV4, TSPAN15, TSPAN2, TUBA4B, TUG1, TUSC3, TYROBP, UACA, UAP1L1, UBE2QL1, UCA1, UGT2B15, UGT2B17, VASP, VNN2, VPS13D, VSIG10L, WDR47, WDR72, YPEL2, YTHDF3, ZBTB20, ZBTB33, ZC2HC1A, ZDHHC13, ZNF260, ZNF850 (PMID 27989131)
- ACTN1, ADAMTS1, AMMECR1, ANGPTL2, ANP32AP1, ANXA2, ANXA2P1, ANXA2P3, API5P1, ARL4C, ATP1B1, CCL2, CCN1, CCNA1, CD24P4, CD70, CDK11A, CDK11B, CDK14, CEBPD, CENPN, CHRNB2, CKAP4, CORO1C, CXCL6, CXCL8, DAXX, DDX23, DEF8, DKC1, EBNA1BP2, EIF3C, EXOSC4, FGF18, FGFBP1, GLIPR1, GLS, GOLIM4, GPRC5A, GSK3B, H4C1, H4C11, H4C12, H4C13, H4C14, H4C15, H4C16, H4C2, H4C4, H4C5, H4C6, H4C8, H4C9, HBEGF, HEMK2, IL7R, INHBA, IPO4, JUN, LAMC2, LILRA5, LIMCH1, MACF1, MALT1, MIR22HG, MMP1, MRTO4, NUCLEOLIN, NF1, NOL12, NPTX1, NQO1, ODC1, PBX2, PDLIM4, PDP1, PRR11, PSMD7, PWP1, RAB14, RAI14, RGCC, RGS16, RPP40, RRS1, SBNO1, SERPINE1, SLC39A8, SLC4A7, SMARCA4, SMG1, SNX27, SRSF3, SURF2, SYNCRIP, TAF15, TAGLN, TBCB, TEAD4, THUMPD1, TIMM23, TNC, TUBA1A, TUBB3, UBE2K, VCL, ZFX (PMID 22147139)
- ACTB, ACYP1, AKIRIN2, ANKRD37, ANP32E, ARHGEF39, BCL2L1, BNIP3, BRCA1, CCDC138, CDC14B, CDC25C, CDKN3, CIT, DDB2, DICER1, DKK4, E2F7, ENO3, ERAP2, EXOSC6, FAM161A, FAM169A, FBXO5, FEN1, FUS, GATA6, HAUS3, HAUS6, HMGB2, HMOX1, ICAM4, ID3, IGLL3P, ISYNA1, KNL1, MICB, MIS18BP1, MND1, NASP, NFAT5, ORC6, PDK1, PEG3, PIMREG, PLOD2, POLE3, POLH, PSPC1, RFC4, SCML2, SF3B1, SHCBP1, SLC13A3, SLC29A1, SMIM24, SNORA64, SOX18, STMN3, SUPT16H, TBC1D24, TNFRSF19, TUBB, UBD, UGCG, UNG, VAV3, XRCC3, ZCCHC2, ZNF510 (PMID 21632981)
- ADCY1, AGRN, ARHGEF10, AXL, BCL3, BEND5, BTG2, CTSC, CYP1B1, DGKA, EDC3, GALNT16, GORASP1, GOT1, KCNK13, LMCD1, LRATD2, NIN, NINJ1, PDE9A, PDIA5, PMEPA1, PPFIBP1, PRKAB1, RARA, RNF121, RXRA, SARM1, SCAMP1, SH3TC1, SLC2A11, SLC6A6, SPRY1, STRBP, TBXAS1, TFAP2A, TINAG, TMTC2, TNFRSF21, TP53I3, TP53TG1, TPCN1, TPD52L1, UBE2G2, VDR, VTCN1, XPC (PMID 25596134)
- ACP3, AMHR2, AQP1, B4GALT2, BMP6, CCN4, CD52, CGA, COL11A1, COL15A1, COL6A3, CYP24A1, CYTH1, DCN, EBF3, ETS1, FBN1, FLT1, FZD10, GDF7, GRIA2, IFI44, IL13RA2, IL18R1, KCNA1, KRT4, KRT5, KRT6A, LEFTY2, LIX1, LMO3, MX1, MYH11, NCAM1, NR4A2, OAS1, OGN, RNASE6, SERPINB3, SLC17A6, SPRR1B, SST, TBX2, TREM1 (PMID 33631201)
- ANLN, ASF1B, AURKA, BRIP1, CCNA2, CCND1, CCNE2, CDC25A, CDCA2, CDCA3, CDCA8, ERCC6L, EXO1, GTSE1, HJURP, KIFC1, LMNB1, LRRN4, MCM10, MCM4, MKI67, MYBL2, NCAPH, ORC1, PLAT, RRM2, SMC4, SMTN, SOX9, SPC25, TGM2, THBS1, TM4SF1, TM4SF18, TRIP13, TXNIP, UHRF1, ZNF367 (PMID 19159671)
- ALDOA, EEF1A1, EEF2, ENO1, ERO1A, HNRNPA2B1, HNRNPAB, IDH1, LDHA, PGK1, PKM, RBM4, SNX6, TARDBP, TCP1, TRAP1 (PMID 21163907)
- CLDN10, CLDN16, CLDN2, FXYD2, SLC12A9, SLC25A23, SLC29A4, SLC30A2, SLC35B2, SLC3A1, SLC44A1, SLC44A2, SLCO2A1, TJP3 (PMID 24907557)
- ADAMTS2, CDH11, COL14A1, COL1A2, COL3A1, COL4A3, COL5A1, CSF1, CCN2, IFI16, KRT18, THBS2, VCAN (PMID 34681664)
- NPC1L1, UGT1A1, UGT2B7, VLDLR (PMID 32253466)
- ITGA2, ITGA5, ITGB1 (PMID 25418342)
- APP, MUC1 (PMID 30008028)
- CD24, HAPLN1 (PMID 38447685)
- DNAJC9, GSTA3 (PMID 32152650)
- FGF7, HGF (PMID 15250830)
- ABCB1 (PMID 17096884)
- ABCB11 (PMID 24973091)
- BCL2 (PMID 12086014)
- CD69 (PMID 24356939)
- HAS2 (PMID 38729283)
- NT5C2 (PMID 23830897)
- PLIN2 (PMID 25224403)

Cyclosporine results in increased expression of mRNA:
- AACS, AARS1, AARSD1, ABCA12, ABCB6, ABCC1, ABCC4, ABCG1, ABHD3, ABHD4, ABHD5, ABITRAM, ABL2, ABLIM3, ABRAXAS1, ABTB2, ACAP2, ACBD3, ACBD6, ACD, ACHE, ACKR3, ACOT9, ACSL3, ACTR3, ACVR1, ADAM17, ADCY7, ADGRF4, ADGRG2, ADM, ADNP2, ADORA2B, ADPRM, ADPRS, ADRM1, ADSS2, AEBP2, AEN, AFAP1, AFAP1L1, AFP, AGA, AGFG1, AGO2, AGPAT5, AGPS, AGR2, AGTPBP1, AGTRAP, AHI1, AHSA1, AIFM2, AIMP2, AIRIM, AK9, AKAP12, AKIRIN2, AKNA, AKR1B1, AKT3, ALG2, ALG5, ALKBH3, ALMS1, ALOXE3, ALPK2, AMMECR1L, AMPD3, AMZ2, AMZ2P1, ANK2, ANKEF1, ANKHD1, ANKIB1, ANKLE2, ANKMY2, ANKRD11, ANKRD12, ANKRD13C, ANKRD27, ANKRD28, ANO10, ANP32B, ANP32E, ANXA1, ANXA2P1, ANXA2P2, ANXA3, ANXA5, AP1AR, AP3D1, AP3M2, AP4B1, AP5Z1, APBA3, APCDD1L, APOL1, ARAP2, ARCN1, ARF1, ARF4, ARFGAP3, ARFGEF2, ARFGEF3, ARFIP2, ARHGAP21, ARHGAP26, ARHGEF2, ARHGEF3, ARHGEF5, ARIH1, ARIH2, ARL1, ARL4C, ARL5B, ARL6, ARL6IP6, ARL8A, ARL8B, ARMCX1, ARMCX3, ARMCX5, ARNT2, ARPC1B, ARPC2, ARRDC4, ASAP1, ASAP1-IT1, ASAP2, ASB3, ASCC3, ASF1A, ASPH, ASPHD2, ATF2, ATF6, ATG101, ATG13, ATG3, ATL3, ATP10D, ATP2B1, ATP6V0A2, ATP6V0B, ATP6V1E2, ATP6V1G1, ATP8A1, ATP8B2, ATP9A (PMID 20106945)
- AVEN, AVL9, AZI2, AZIN1, B3GALT6, B3GNT5, B4GALNT1, B4GALT3, B4GALT7, B9D1, BACH1, BACH2, BAG2, BAG3, BAIAP2L1, BAX, BBOF1, BBS4, BBS9, BCAR3, BCAS2, BCAT1, BCL10, BCL2L2, BEND7, BET1, BET1L, BEX5, BHLHE40, BID, BIN1, BIRC2, BIRC3, BLOC1S2, BLTP3A, BLVRB, BLZF1, BMAL2, BNIP1, BNIP2, BNIP3L, BOD1, BRAP, BRD1, BRF2, BTAF1, BTBD10, BTC, BTF3L4, BTG3, BTN2A1, BTN3A1, BTN3A2, BTN3A3, BUD23, BUD31, BYSL, C12orf57, C17orf100, C19orf48P, C1orf122, C1orf216, C1orf52, C21orf91, C2CD4A, C3orf52, C5AR1, C6orf62, C8orf76, C9orf72, C9orf85, CA12, CA13, CA8, CACYBP, CADM2, CADPS2, CALB2, CALU, CAMLG, CAMSAP1, CAMSAP2, CAMTA2, CANX, CAPN2, CAPN7, CARD18, CARD8, CARS1, CASK, CASP4, CASP7, CAVIN3, CBFA2T2, CBFB, CBLB, CBLL1, CBR3, CBS, CBX4, CCDC110, CCDC167, CCDC178, CCDC18, CCDC186, CCDC32, CCDC50, CCDC59, CCDC6, CCDC66, CCDC82, CCDC86, CCDC90B, CCDC91, CCDC93, CCDC9B, CCL20, CCND2, CCNE2, CCNG2, CCNI, CCNJL, CCNL1, CCNO, CCNT2, CCNYL1, CCP110, CCPG1, CCR2, CCR7, CCRL2, CCSER2, CCT4, CCT5, CCT6A, CD44, CD55, CD58, CD63, CD9, CDC16, CDC27, CDC6, CDCA4, CDCA7L, CDH10, CDH18, CDK2AP2, CDK4, CDK5RAP2 (PMID 20106945)
- CDK7, CDKN1A, CDKN1B, CDKN2AIP, CDR2, CDRT4, CDV3, CDYL, CEBPB, CEBPG, CEBPZ, CELF6, CENATAC, CEP112, CEP120, CEP164, CEP170B, CEP19, CEP290, CEP57, CEP63, CEP95, CERS5, CFAP263, CFAP36, CGRRF1, CHCHD10, CHCHD2, CHCHD3, CHCHD6, CHD1, CHD2, CHI3L2, CHIC2, CHMP4A, CHMP5, CHN1, CHORDC1, CHPF, CHST1, CHST11, CHST3, CHSY1, CISD2, CIZ1, CKAP4, CLCC1, CLCN7, CLGN, CLHC1, CLIC1, CLIC2, CLIC4, CLINT1, CLIP1, CLIP2, CLIP4, CLK1, CLN8, CMKLR2, CMSS1, CNIH4, CNKSR1, CNNM2, CNOT10, CNOT9, CNRIP1, COA8, COG1, COG3, COG5, COG6, COL5A1, COLCA1, COPA, COPB1, COPB2, COPE, COPG1, COPZ1, COQ10B, CPAP, CPEB2, CPEB3, CPEB4, CPNE2, CPNE4, CPNE8, CRAMP1, CREB3, CREB3L2, CREB5, CREBRF, CREM, CRISPLD1, CRY1, CRYAA, CRYBG2, CSF1, CSGALNACT2, CSNK1A1, CSNK1D, CSNK1G1, CSNK2A1, CSRNP1, CSRNP2, CSTA, CTBP1-DT, CTBP2, CTDNEP1, CTHRC1, CTNNAL1, CTNS, CTSD, CTU2, CUL4A, CWC27, CX3CL1, CXCL16, CXCL3, CXCL8, CYB561, CYB5R1, CYLD, CYP1B1, CYP20A1, CYP24A1, CYP27B1, CYP2R1, CYP4F11, CYRIA, CYTH2, DAD1, DAGLB, DAP3, DAPK3, DBN1, DCAF13, DCAF17, DCAF4, DCLK1, DCTD, DCTN2, DCTN5, DCUN1D2, DCUN1D3, DCUN1D5, DDB2, DDIT4, DDOST (PMID 20106945)
- DDR2, DDX10, DDX18, DDX21, DDX27, DDX39A, DDX49, DDX50, DDX59, DEDD2, DEK, DENND4A, DENND5A, DERL1, DERL2, DESI1, DESI2, DGKH, DHDDS, DHRS13, DHX32, DHX34, DIRAS2, DKC1, DLGAP4, DMTF1, DNAAF9, DNAH14, DNAH5, DNAJA1, DNAJB1, DNAJB11, DNAJB2, DNAJB4, DNAJB6, DNAJC1, DNAJC10, DNAJC12, DNAJC2, DNAL1, DNER, DNLZ, DNPEP, DNTTIP2, DOP1A, DORIP1, DPAGT1, DPCD, DPH3, DPH5, DPH6, DPH7, DPYSL3, DR1, DRAM1, DRC8, DSE, DSG2, DTD1, DTNBP1, DUS3L, DUS4L, DUSP1, DUSP10, DUSP12, DUSP16, DUSP5, DUSP6, DYM, DYNC1H1, DYNC1LI1, DYNC2LI1, DYRK4, E2F3, E2F5, EAF2, EARS2, EBF3, EBNA1BP2, ECPAS, EDA2R, EDEM1, EDEM2, EDEM3, EDF1, EEF1A2, EEF1AKMT2, EEF1D, EEF1E1, EEF2, EEIG1, EFCAB7, EFHC1, EFL1, EGF, EGFR, EGR1, EGR2, EHD4, EID2B, EID3, EIF1, EIF1AD, EIF2A, EIF2AK3, EIF2B3, EIF3D, EIF3I, EIF3J, EIF3M, EIF4EBP1, EIF5, ELF4, ELOVL5, ELOVL7, ELP2, EMC2, EMD, EMG1, EML2, EMP1, EMP3, ENOPH1, ENTPD7, ENTREP1, EPB41, EPB41L4A-AS1, EPHA2, EPRS1, EPS8, ERAP1, ERCC1, EREG, ERGIC2, ERLEC1, ERO1A, ERP44, ESCO1, ESF1, ETF1, ETS1, ETS2, ETV5, EXOC8, EXOSC1, EXOSC5, EXOSC8, EXPH5, EZH2, F2RL2 (PMID 20106945)
- FADD, FADS3, FAF1, FAF2, FAM110B, FAM114A1, FAM114A2, SIRAL1, FAM13B, FAM161A, FAM167A, FAM171B, FAM193B, FAM204A, FAM219A, FAM220A, FAM241A, FAM43A, FAM50A, FAM89A, TSLIG3A, FANCE, FARSA, FARSB, FAS, FAU, FBL, FBN1, FBXL13, FBXL6, FBXO11, FBXO16, FBXO2, FBXO25, FBXO30, FBXO34, FBXO4, FBXO42, FEM1B, FEM1C, FEN1, FERRY3, FGF13, FGF21, FGFR1OP2, FHL2, FICD, FIGNL1, FJX1, FKBP11, FKBP14, FKBP4, FLAD1, FLII, FLNA, FLNB, FLOT1, FLRT1, FMNL2, FNBP1, FNBP4, FNDC3A, FNDC3B, FNDC4, FNIP1, FNIP2, FNTA, FOCAD, FOS, FOSL1, FOXF1, FOXK2, FOXQ1, FPR1, FRA10AC1, FRMD6, FSIP1, FSTL3, FTH1, FTSJ1, FXYD5, FYTTD1, FZD2, FZD7, GABARAPL1, GABPB2, GADD45A, GADD45B, GADD45G, GALK2, GALNT10, GALNT18, GALNT7, GAR1, GAREM1, GARRE1, GARS1, GART, GBE1, GCC1, GCLC, GCLM, GCNA, GCNT3, GDAP2, GEM, GFPT1, GID4, GIN1, GK, GKAP1, GLA, GLIPR1, GLIS2, GLIS3, GLRX, GLRX3, GMPPA, GMPPB, GNA13, GNAI3, GNG5, GNL2, GNL3, GNPDA1, GNPDA2, GNS, GOLGA2, GOLGA3, GOLGA4, GOLGA5, GOLGB1, GOLM1, GOLPH3L, GOLT1B, GORAB, GORASP2, GOSR2, GOT1, GPANK1, GPAT3, GPATCH2, GPC1, GPCPD1, GPN1, GPR107, GPR158, GPR87, GPRASP1, GPRC5A (PMID 20106945)
- GPT2, GRB10, GRHL1, GSPT1, GTF2F2, GTF2H1, GTF2H4, GTF2IRD1, GTPBP2, GTPBP4, GULP1, GYG1, GYPC, H1-0, H1-10, H2AC8, H2AZ1, H2BC12, H2BC21, H3C4, HAPSTR1, HAUS6, HAX1, HBEGF, HBP1, HCG4, HDGFL3, HDLBP, HDX, HEATR1, HECA, HELB, HERC5, HES4, HEY1, HGS, HID1, HIKESHI, HILPDA, HINFP, HINT3, HIVEP2, HM13, HMBOX1, HMGN4, HNF4G, HNRNPDL, HOPX, HOXB9, HPS1, HRH1, HSCB, HSDL1, HSF1, HSF2, HSP90AA1, HSP90AB1, HSPA13, HSPA1A, HSPA1B, HSPA4, HSPA4L, HSPA6, HSPA8, HSPA9, HSPB8, HSPBAP1, HSPE1, HSPH1, HTR1F, IARS1, IBTK, ICAM1, ICAM4, ICE1, ICOSLG, IDE, IER2, IER3, IER3IP1, IER5, IFI16, IFI35, IFIT5, IFRD1, IFRD2, IFT20, IFT22, IFT27, IFT43, IFT52, IFT56, IGF2BP3, IGF2R, IGFBP1, IGFBP3, IGFBP7, IGSF11, IKBIP, IKZF5, IL11, IL12A, IL15, IL15RA, IL18, IL18R1, IL33R, IL20RB, IL21R, IL31RA, IL6, IL7, ILF2, ILKAP, INHBB, INO80, INO80B, INPP1, INPP4A, INPP4B, INSIG2, INTS13, INTS4, INTU, IP6K3, IPO4, IQCB1, IQCH, IQCK, IQGAP1, IRAK1, IRAK2, IRF1, IRF9, IRS2, ISCU, ISG20, ITCH, ITGA11, ITGA2, ITGA3, ITGAV, ITGB3BP, ITIH3, ITPKA, ITPKC, ITPR3, ITPRIP, IVNS1ABP, JADE3 (PMID 20106945)
- JAG1, JAK2, JDP2, JMJD6, JMY, JOSD1, JOSD2, JPH1, JRKL, JUN, JUNB, JUND, KANSL2, KATNB1, KCMF1, KCNA1, KCNK1, KCNK3, KCNT2, KCTD14, KCTD15, KCTD5, KDELR2, KDELR3, KDM1B, KDM3A, KDM6A, KDM6B, KDM7A, KIAA0513, KIF16B, KIF21A, KIF2A, KIF3A, KIF5B, KIN, KIZ, KLC1, KLF11, KLF2, KLF4, KLF5, KLF6, KLHL21, KLHL29, KPNA2, KPNA4, KRABD4, KRT23, KRTCAP2, KYNU, L3MBTL4, LAIR2, LAMA1, LAMP3, LAMTOR3, LARP1B, LARP6, LARS1, LCMT1, LCN2, LDHB, LDLR, LEMD2, LENG8, LGALS1, LGALS8, LHFPL2, LHFPL6, LHX8, LIF, LIG3, LIMK1, LIMK2, LIMS1, LIN37, LINC01465, LITAF, LMAN1, LMBRD2, LMCD1, LMLN, LMO4, LNPEP, LONP1, LONRF2, LOXL4, LRCH2, LRIF1, LRIG2, LRP10, LRP12, LRP8, LRRC37A3, LRRC49, LRRC59, LRRC8D, LRRC8E, LRRFIP1, LRRFIP2, LSM8, LSMEM1, LTO1, LTV1, LVRN, LY96, LYAR, LYPLAL1, LYRM4, LYSET, LYSMD2, LYSMD3, LYSMD4, LZTFL1, MAB21L3, MACO1, MAFF, MAFG, MAFK, MAGOH, MAGT1, MAL2, MALT1, MAMSTR, MANBA, MAP1LC3B, MAP2, MAP3K14, MAP3K20, MAP3K21, MAP4, MAP4K5, MAPK7, MAPK9, MAPKAPK3, MAPKAPK5, MAPRE3, MARCHF3, MARK1, MARK3, MARS1, MAX, MB21D2, MBD1, MBNL2, MBOAT1, MCFD2, MCMBP, MCOLN3, MCTS1 (PMID 20106945)
- MCUB, MCUR1, MDC1, SAXO6, MDM2, MDM4, ME2, MED10, MED17, MED22, MED8, MED9, MEF2A, MEF2C, MESD, METRNL, METTL1, METTL22, METTL4, METTL6, MEX3C, MFHAS1, MFN1, MFSD6, MGLL, MIA3, MICALL1, MICALL2, MID2, MINDY3, MIR22HG, MIS12, MITD1, MKX, MLH1, MLKL, MLLT11, MMD, MMP10, MMP12, MMP14, MMP3, MNT, MOCOS, MOGS, MOK, MORC3, MORC4, MORF4L2, MOSPD1, MPHOSPH10, MPP3, MPV17, MRGBP, MRPL18, MRPL52, MRPS23, MRPS6, MRTO4, MSANTD3, MSC, MSN, MSX1, MT1F, MT1M, MT2A, MTDH, MTFP1, MTFR1, MTHFD1L, MTHFD2, MTHFD2L, MTMR2, MX1, MXD1, MXRA7, MYADM, MYBBP1A, MYC, MYDGF, MYEF2, MYH9, MYOF, MZT1, N4BP2, NAA25, NAA35, NABP1, NACA, NACA4P, NAF1, NAGK, NAGS, NALF2, NAMPT, NANOS1, NANS, NAP1L1, NAPG, NARS1, NAT9, NAV2, NCF2, NCK1, NCK2, NCKAP1, NCLN, NCOA7, NDEL1, NDRG1, NDST4, NDUFAF4, NEBL, NECAP2, NEDD1, NEDD4L, NEK1, NEK3, NELFE, NEMP1, NEU1, NFE2L1, NFE2L2, NFE2L3, NFIL3, NFKB2, NFKBIE, NFU1, NFX1, NFXL1, NGFR, NGLY1, NGRN, NHSL1, NIFK, NKAIN2, NME1, NME6, NME7, NMI, NMRK1, NOC3L, NOL7, NOL8, NOLC1, NOP16, NOP53, NOP56, NOP58, NPC1 (PMID 20106945)
- NPM3, NQO2, NR1D2, NR2C2, NRBF2, NRCAM, NRG1, NSFL1C, NSMAF, NSMCE2, NSRP1, NSUN2, NSUN3, NSUN5, NT5C2, NTAQ1, NTN4, NTS, NUCB2, NUDC, NUDCD1, NUP58, NUP62CL, NUP88, NVL, NXT1, ODF2, OGFOD1, OGT, OLAH, OPTN, ORC3, ORMDL1, OSBP, OSBPL10, OSBPL2, OSER1, OSGIN1, OSGIN2, OSMR, OSTC, OSTM1, OTUD1, OTUD6B, P2RX5, P2RX7, P3H1, P4HA2, P4HB, P4HTM, PABPC1L, PABPC3, PACC1, PACRGL, PACSIN3, PAK1IP1, PAK2, PALLD, PANX1, PAPOLA, PAQR5, PARM1, PARP12, PARP8, PAWR, PAX6, PBRM1, PCDHAC2, PCDHB6, PCGF1, PCMT1, PCSK1N, PCSK5, PCYT1A, PDCD4, PDE1C, PDGFA, PDGFRB, PDGFRL, PDIA2, PDIA3, PDIA4, PDIA6, PDP1, PDRG1, PDXK, PEA15, PEDS1, PELI2, PELI3, PELO, PFDN2, PFDN4, PFKP, PFN2, PFN4, PGD, PGLS, PGM3, PHACTR1, PHF1, PHF13, PHGDH, PHLDA1, PHLDA2, PHLDA3, PHTF1, PIBF1, PIEZO1, PIGA, PIGM, PIK3R3, PIP4P1, PIP5K1B, PITPNB, PJA1, PJA2, PKN1, PLA1A, PLA2G10, PLA2G12A, PLA2G4C, PLAA, PLAAT1, PLAAT4, PLEKHB2, PLEKHG1, PLEKHO1, PLK3, PLOD3, PLP2, PLPP5, PLSCR1, PLXNA2, PLXNA3, PM20D2, PMAIP1, PMEPA1, PMM1, PMS1, PNKP, PNLIPRP3, PNMA1, PNMA6A, PNO1, PNPLA8, PNPT1, PNRC1, POC5, POGK (PMID 20106945)
- POGLUT1, POGLUT3, POLD3, POLR3C, POLR3D, POMP, POPDC3, POU4F1, PPAN, PPARD, PPARG, PPDPFL, PPFIA1, PPIB, PPIL6, PPIP5K2, PPM1E, PPM1K, PPM1L, PPP1R15A, PPP1R18, PPP1R2, PPP2R2A, PPP2R3C, PPP3CC, PPP4R3B, PPP4R4, PPRC1, PRAG1, PRDM16, PRDM4, PRDX4, PREB, PRELID3B, PREPL, PRIMPOL, PRKAB1, PRKACB, PRKRIP1, PRMT1, PRMT2, PRMT3, PRMT5, PRNP, PROCR, PROSER1, PROSER2, PRPF3, PRPF39, PRPS1, PRR16, PRRC1, PRUNE2, PRXL2C, PSAP, PSAT1, PSENEN, PSIP1, PSMA1, PSMA3, PSMA5, PSMA6, PSMA7, PSMB10, PSMB2, PSMB6, PSMB7, PSMB9, PSMC2, PSMC3, PSMC4, PSMD10, PSMD11, PSMD12, PSMD13, PSMD14, PSMD2, PSMD3, PSMD4, PSMD7, PSMD8, PSME4, PSMG1, PSPH, PTGES3, PTP4A2, PTPDC1, PTPN12, PTPN9, PTPRH, PTPRJ, PTRH1, PTRH2, PTX3, PUM3, PURB, PUS1, PUS7, PWP1, PXDC1, PXK, PYGB, QRSL1, QSOX1, QTRT2, RAB10, RAB11FIP2, RAB11FIP5, RAB18, RAB1A, RAB22A, RAB24, RAB27A, RAB28, RAB32, RAB3B, RAB3GAP2, RAB5A, RAB8B, RAB9A, RABAC1, RABEP1, RABGEF1, RACK1, RAD23A, RAD23B, RAD50, RALA, RANBP1, RANBP9, RANGAP1, RANGRF, RAP1GAP, RAPGEF1, RAPH1, RASA2, RASD1, RASGRP1, RASSF1, RB1CC1, RBBP8, RBCK1, MAK16, RBM19, RBM24, RBM28, RBM3, RBM34, RBM39, RBMS1 (PMID 20106945)
- RBSN, RCAN2, RCBTB1, RCC2, REEP4, RELA, RELB, RELL1, REXO2, RFX2, RFX3, RGMB, RGS10, RGS16, RHBDD1, RHBDD3, RHBDF2, RHNO1, RHOQ, RILPL1, RIOK1, RIOK2, RIOX2, RIPK2, RIPPLY3, RIT1, RLIM, RMC1, RMND5B, RNASE4, RNASEH1, RND3, RNF113A, RNF126, RNF149, RNF181, RNF187, RNF19A, RNF19B, RNF2, RNF24, RNF4, RNF41, RNF6, RNMT, RP9, RPA2, RPAIN, RPAP3, RPF1, RPF2, RPGR, RPL10L, RPL14, RPL23, RPL30, RPL36, RPL4, RPL5, RPL8, RPLP2, RPN1, RPN2, RPP21, RPP40, RPS14, RPS19, RPS19BP1, RPS21, RPS24, RPS3, RPS6, RPS6KA2, RPS6KA5, RPS6KC1, RRAD, RRAGC, RRAGD, RRBP1, RRM2B, RRP12, RRP15, RSL1D1, RSL24D1, RSU1, RTCA, RTL8A, RTN3, RTRAF, RUBCN, RUFY3, RWDD2A, RXYLT1, RYBP, S100A11, S100P, SACS, SAMD4A, SAMD5, SAMD9L, SAP30BP, SAP30L, SAR1A, SARAF, SARS1, SART3, SAV1, SCAF8, SCAND3, SCFD1, SCG5, SCLY, SCMH1, SCN3B, SCRN1, SDAD1, SDC4, SDE2, SDR16C5, SEC11C, SEC13, SEC14L1, SEC22B, SEC23B, SEC23IP, SEC24A, SEC24D, SEC31A, SEC61A1, SEC61B, SEC61G, SEC63, SEL1L3, SELENOF, SELENOK, SELENOM, SELENOS, SEM1, SEMA3B, SENP5, SENP6, SERINC2, SERP1, SERPINA3, SERPINE1, SERPINE2, SERPINH1, SESN2, SETD5, SETX (PMID 20106945)
- SF3A2, SF3B5, SFN, SFT2D1, SGMS1, SGMS2, SGSH, SGTB, SH2B3, SH3BP4, SH3BP5, SH3GLB1, SH3KBP1, SH3PXD2B, SH3RF3, SH3TC1, SHB, SHC1, SHMT2, SIAH1, SIAH2, SIK1, SIPA1L2, SLAIN1, SLBP, SLC12A7, SLC12A8, SLC15A4, SLC16A1, SLC16A3, SLC16A6, SLC17A2, SLC17A9, SLC1A4, SLC1A5, SLC22A15, SLC22A4, SLC22A5, SLC25A19, SLC25A32, SLC26A11, SLC26A2, SLC27A6, SLC2A10, SLC2A13, SLC2A6, SLC30A5, SLC30A6, SLC30A7, SLC33A1, SLC35B1, SLC35E1, SLC35F2, SLC35F6, SLC35G2, SLC36A4, SLC38A1, SLC38A6, SLC38A7, SLC39A14, SLC39A6, SLC39A7, SLC41A2, SLC48A1, SLC4A1AP, SLC4A7, SLC50A1, SLC51B, SLC52A2, SLC66A1, SLC6A16, SLC6A6, SLC7A1, SLC7A2, SLC7A5, SLC7A6, SLC7A6OS, SLC9A1, SLC9A9, SLC9D1, SLIT2, SLMAP, SMAD4, SMAP1, SMARCA5, SMARCAL1, SMC5, SMCO4, SMCR8, SMG1, SMG5, SMIM11, SMIM14, SMIM29, SMNDC1, SMOX, SMURF1, SMURF2, SMYD5, SNAI2, SNAPC1, SND1, SND1-IT1, SNHG1, SNHG15, SNHG29, SNHG32, SNHG5, SNHG6, SNHG8, SNORA25, SNORA61, SNORA64, SNX16, SNX8, SNX9, SOCS2, SOCS6, SOD2, SOHLH2, SPAG1, SPAG9, SPART, SPATA17, SPATA18, SPCS3, SPINK1, SPIRE1, SPRED1, SPRED2, SPRING1, SPRTN, SPRY2, SPRY4, SPSB1, SPTLC2, SPX, SQOR, SQSTM1, SRGN, SRM, SRP19, SRP54, SRP68, SRP72, SRPRA, SRPRB, SRPX, SRPX2, SRXN1 (PMID 20106945)
- SSR1, SSR2, SSR3, SSR4, ST6GALNAC4, ST7L, ST8SIA4, STAC, STAG1, STAM, STAM2, STAMBPL1, STEAP1, STEAP2, STIP1, STK10, STK17A, STK24, STK32A, STK40, STPG1, STRN, STT3A, STX16, STX1A, STX3, STX5, STXBP5, STYXL1, SUCO, SUGT1, SULF1, SUPT3H, SUPV3L1, SURF2, SURF4, SVIL, SWI5, SWT1, SYNE1, SYTL1, SYVN1, TAC1, TACC2, TAF13, TAF1A, TAF1D, TALDO1, TANC2, TANGO2, TAP1, TARS1, TASOR2, TAX1BP1, TBC1D15, TBC1D20, TBC1D32, TBL1X, TBL2, TBPL1, FYRD1, TCEAL9, TCF3, TCIM, TEKT4, TENM2, TENT4A, TENT4B, TES, TESK1, TEX10, TEX30, TEX9, TFE3, TFG, TFPI2, TGDS, TGFB1I1, TGIF1, THADA, THAP6, THG1L, THSD7A, TICAM2, TIGAR, TIGD1, TIMM10B, TIMM17A, TIMM44, TIMM9, TIMP2, TIPRL, TJP1, TLCD3A, TLK1, TLK2, TLNRD1, TLR2, TLR3, TLR6, TM2D3, TMA16, TMCC1, TMED10, TMED2, TMED5, TMED7, TMED9, TMEFF1, TMEM116, TMEM123, TMEM131, TMEM140, TMEM147, TMEM154, TMEM165, TMEM167A, TMEM167B, TMEM168, TMEM170A, TMEM182, TMEM185B, TMEM208, TMEM209, TMEM214, TMEM231, TMEM243, TMEM258, TMEM263, TMEM267, TMEM268, TMEM39A, TMEM41B, TMEM43, TMEM45A, TMEM47, TMEM67, TMEM71, TMEM79, TMEM87A, TMF1, TMPRSS3, TMSB10, TMTC1, TMTC2, TMX3, TNC, TNFAIP2, TNFAIP3, TNFRSF10A (PMID 20106945)
- TNFRSF10B, TNFRSF12A, TNFRSF9, TNFSF9, TNIP1, TNKS2, TNPO1, TOGARAM1, TOR3A, TOX3, TP53, TP53BP1, TP53BP2, TP53RK, TPBG, TPD52L1, TPD52L2, TPM4, TRA2B, TRAF1, TRAM1, TRAM1L1, TREML3P, TRIB1, TRIM2, TRIM22, TRIM26, TRIM27, TRIM35, TRIM37, TRIM38, TRIM39, TRIM47, TRIM55, TRIM9, TRIO, TRIP10, TRIP11, TRIP4, TRIP6, TRMO, TRMT11, TRMT112, TRMT6, TRNT1, TSC22D2, TSEN15, TSGA10, TSLP, TSPYL2, TSR1, TSTD2, TTC1, TTC33, TTC39B, TTC4, TTC7B, TTC8, TTF2, TTLL11, TTLL4, TTLL7, TUBA1A, TUBA1C, TUBB3, TUBB6, TUBE1, TUFT1, TULP3, TUSC3, TUT4, TXN, TXNDC11, TXNDC5, TXNDC9, TXNL1, TXNRD1, TYMP, TYRO3, TYW5, U2AF1, UAP1, UBA2, UBA6, UBALD1, UBASH3B, UBB, UBC, UBD, UBE2D2, UBE2E1, UBE2E2, UBE2J1, UBE2L6, UBE2M, UBE2O, UBE2Z, UBIAD1, UBQLN1, UBR4, UBXN4, UCHL3, UCHL5, UCK2, UFD1, UFL1, UFM1, UGGT1, UGGT2, UHRF2, UIMC1, ULBP2, UNC5B, UNG, UNKL, UPP1, URB1-DT, URB2, USO1, USP1, USP14, USP16, USP24, USP25, USP3, USP31, USP36, USP42, USP47, USPL1, UST, UTP11, UTP14A, UTP14C, UTP15, UTP25, UTP4, UTRN, VAMP4, VCF1, VEGFA, VEZT, VGLL4, VIPAS39, VPS11, VPS13C, VPS37A, VPS37B, VPS37C, VRK2 (PMID 20106945)
- WAC, WAPL, WARS1, WASF2, WBP2, WDR13, WDR19, WDR25, WDR41, WDR43, WDR45, WDR46, WDR47, WDR5B, WDSUB1, WFS1, WHR1, WIPI1, WRN, WSB1, WTAP, WWC3, XAF1, XPO4, XPO5, XPO6, XPOT, XRRA1, YARS1, YBX3, YDJC, YIF1B, YIPF5, YJU2B, YKT6, YME1L1, YRDC, YY1AP1, ZBED4, ZBTB10, ZBTB2, ZBTB21, ZBTB26, ZBTB34, ZBTB41, ZBTB43, ZBTB49, ZBTB8A, ZC3H12C, ZC3H8, ZCCHC7, ZCCHC8, ZDBF2, ZDHHC2, ZEB1, ZFAND1, ZFAND3, ZFAND5, ZFAS1, ZFP69B, ZFPL1, ZFPM2, ZHX2, ZMAT1, ZMIZ1, ZMYM5, ZMYM6, ZBTB35, ZNF140, ZNF143, ZNF146, ZNF165, ZNF177, ZNF184, ZNF197, ZNF202, ZNF222, ZNF227, ZNF229, ZNF25, ZNF250, ZNF26, ZNF263, ZNF267, ZNF274, ZNF283, ZNF285, ZNF329, ZNF354A, ZNF37A, ZNF404, ZNF410, ZNF415, ZNF442, ZNF449, ZNF473, ZNF507, ZNF529, ZNF555, ZNF558, ZNF559, ZNF567, ZNF571, ZNF593, ZNF614, ZNF622, ZNF664, ZNF697, ZNF7, ZNF746, ZNF766, ZNF777, ZNF79, ZNF804A, ZNF83, ZNF84, ZNF879, ZNHIT6, ZNRD2, ZPR1, ZSCAN26, ZSWIM6, ZW10, ZXDA, ZZZ3 (PMID 20106945)
- AAK1, AATF, ABCB7, ABCC2, ABCC3, ABHD10, ABR, ABTB3, ACADVL, ACER3, ACSL1, ACSL5, ACTG1, ACTG2, ACTN1, ACTR5, ACVR2B, ADA, ADAM19, ADAM9, ADAP2, ADAT2, ADGRG1, ADGRG3, AFDN, AFF1, AFF4, AFTPH, AGO3, AGPAT2, AHCYL2, AIP, AKAP13, AKAP8L, AKR1B10, AKR1C1, ALAS1, ALKAL2, ALLC, ALOX5AP, AMMECR1, AMN1, AMOTL2, ANAPC10, ANAPC11, ANKRD1, ANKRD13D, AOX1, APOO, AQP7, AQP8, ARAF, ARF6, ARFGAP1, ARHGAP29, ARHGAP42, ARHGEF18, ARL13B, ARMC8, ARPC5, ARRDC2, ASB2, ASCC2, ASNSD1, ATAD1, ATE1, ATF1, ATF5, ATG16L1, ATG2A, ATG4A, ATG5, ATP11B, ATP6V0D2, ATP6V1D, ATP6V1E1, ATP6V1F, ATXN1, ATXN2, ATXN2L, AUNIP, AUP1, AXIN1, AXL, B3GNT3, BACC1, BAHD1, BAIAP2L2, BATF, BAZ1A, BCAR1, BCL2L1, BCL2L12, BCL9L, BCLAF3, BEAN1, BHMT2, BICD2, BIK, BIRC7, BLOC1S3, BLTP3B, BLVRA, BMERB1, BMP6, BOLA3, BORCS5, BRAF, BRD2, BRD4, BRD9, BRI3, BRIX1, BRMS1, BROX, BRPF1, BRPF3, BRWD1, BTBD3, BTG1, BUD13, BZW2, C11orf96, C15orf61, HDIP1, C18orf32, C19orf33, C1orf50, C1orf54, C2CD2L, C2orf69, C3orf38, C5orf22, C5orf34, C6orf132, C6orf136, C9orf78, CACNA1H, CACNA2D4, CALCOCO2, CAMTA1, CAP1, CAP2, CAPN15, CAPRIN2, CARD19, CASC3, CAST, CBL, CCDC112 (PMID 25562108)
- CCDC124, CCDC22, CCDC68, CCDC88C, CCDC9, CCNB1IP1, CCNH, CCNJ, CCNK, CCNT1, CD109, CD14, CD151, CD163L1, CD68, CDA, CDADC1, CDC37L1, CDC40, CDC42BPB, CDC42EP1, CDC42EP2, CDC42SE1, CDHR2, CDIN1, CDK16, CDK5RAP1, CDKAL1, CDKN2D, CDR2L, CEMIP2, CENPN, CEP135, CEP152, CEP20, CEP43, CEP72, CEP89, CHFR, CHML, CHMP1B, CHMP2A, CHMP4C, CHP1, CHPF2, CHTOP, CHUK, CIPC, CIRSR, CKMT2, CKS2, CLCF1, CLCN3, CLCN6, CLDN4, CLK3, CLPB, CLPX, CLTB, CMC2, CMTM8, CNN2, CNNM4, CNTRL, COIL, COL16A1, COMMD1, COMMD10, COMMD7, COMP, COPS2, COPS3, COQ7, CORO1B, CORO7, COX10, COX7A2, COX7A2L, CRCP, CRLF3, CRTC2, CRTC3, CRY2, CSE1L, CSKMT, CSNK1E, CSNK1G3, CSNK2A2, CSRP1, CTC1, CTDSP2, CTDSPL2, CTNNA1, CTSB, CTSV, CTTN, CTTNBP2NL, CUEDC1, CUX1, CWC22, CWC25, CWF19L2, CYB5R4, CYP1A1, CYP2S1, CYSTM1, CYTH3, DAAM1, DAGLA, DAZAP2, DBNDD1, DCAF15, DCBLD2, DCLRE1C, DCP2, DCPS, DCTN4, DCTN6, DDR1, DDX20, DDX47, DDX51, DDX55, DFFA, DGKD, DHPS, DHRS3, DHRS7, DHX30, DHX36, DIAPH2, DIAPH3, DIMT1, DIP2A, DKK1, DLG5, DLX2, DMXL1, DNAAF4, DNAH17, DNAJC25, DNASE1L1, DNM1L, DNMT3B, DOCK5, DOCK6, DOLPP1, DOP1B, DPM2, DRAP1 (PMID 25562108)
- DRC9, DST, DSTN, DTNA, DTWD2, DTX3L, DUSP13B, DUSP18, DUSP3, DUSP4, DUSP8, DYNLRB1, EAF1, ECD, ECT2, EDA, EGR4, EHBP1, EHD1, EIF2AK2, EIF3A, EIF3H, EIF4A2, EIF4E2, EIF5A2, ELAPOR2, ELF1, ELF3, ELK4, ELL, ELMO3, ELOA, ELOVL1, EMC3, ENDOD1, ENO2, ENTPD4, EOLA2, EPAS1, EPC2, EPS15, EPS8L3, ERBIN, ERCC2, ERLN, ERN1, ERRFI1, ESS2, ESYT1, ETNK1, EXOC1, EXOSC10, EXOSC9, EYA3, EZH1, EZR, F11R, FAM110C, FAM135A, FAM174A, FAM193A, FAM199X, MIMS1, FAM222B, FAM241B, FAM24B, FASTKD5, FBLIM1, FBXO32, FBXO46, FBXO8, FBXW7, FEM1A, FER, FERMT2, FEZ2, FHIP1B, FHL3, FIGN, FIP1L1, FKRP, FLCN, FNBP1L, FOSL2, FOXA3, FOXC1, FOXJ2, FOXJ3, FOXK1, FOXN2, FOXP1, FRG1, FRK, FRMD4B, FRMD5, FSD1L, FUBP1, FURIN, FUT8, FXR2, G2E3, G6PD, GAB2, GABPB1, GAK, GALE, GALNT11, GAN, GBF1, GCC2, GCFC2, GCKR, GCNT2, GDI1, GFER, GGA3, GGT5, GHITM, GLTP, GMEB1, GMEB2, GMFB, GMIP, GNAI1, GON4L, GPATCH2L, GPD1L, GPHN, GPN3, GPR31, GPS2, GRAMD1A, GSDME, GSR, GTF2E2, GTF2F1, GTF3C3, GTPBP1, GTPBP10, GTPBP8, GZF1, H1-2, H1-4, HACL1, HAMP, HARS1, HARS2, HAUS2, HAUS3, HBG2 (PMID 25562108)
- HCFC2, HEATR6, HEBP2, HES1, HEXB, HIF1A, HIPK1, HIVEP1, HK1, HMGA1, HMGXB4, HNRNPCL1, HOMER2, HPCAL1, HPD, HRK, HS2ST1, HUS1, IDS, IGFBP6, IGHMBP2, IL17B, IL32, IL4R, IL6R, ILK, IMP4, IMPA1, IMPDH1, ING3, INIP, INO80C, INO80D, INPP5F, INTS12, INTS7, IPPK, IRAK4, ISL2, ITFG2, ITPRIPL2, JAK1, KAT5, KATNA1, KATNBL1, KCNE3, KCTD13, KCTD21, KHDRBS1, KHNYN, KIF13A, KIF17, KIF21B, KIFAP3, KIFC3, KLC2, KLF10, KLF16, KLF9, KLHDC4, KLHDC7B, KLHL11, KLHL18, KLHL28, KLHL36, KLHL7, KMT5A, KRT15, KRT17, KRT19, KRT80, KRT81, KRT86, KXD1, L1CAM, LAD1, LAGE3, LAS1L, LATS1, LCOR, LCP1, LDAF1, LENG1, LGALS3, LILRA2, LIPT1, LLGL2, LNX2, LONRF1, LONRF3, LPIN1, LPIN2, LPP, LRCH1, LRFN4, LRP5L, LRRC42, LRRC57, LRRC73, LRRC75A, LRRC8A, LRWD1, LSG1, LTBR, LTN1, LYZL6, LZTS3, MACIR, MAD2L1BP, MAK16, MAN1A2, MAN2C1, MAP1S, MAP2K1, MAP3K9, MAP7D1, MAPK13, MAPK1IP1L, MAPK8, MARCHF5, MARF1, MARVELD2, MBNL1, MCL1, MCPH1, MCU, MEAF6, MED13L, MED15, MED21, MEGF6, NTMT1, METTL5, MGST1, MIA2, MICA, MICAL2, MIDN, MIER1, MIER2, MIPOL1, MISP, MKNK2, MKRN1, MLX, MMGT1, MND1, MOB1A, MOB2, MON1A (PMID 25562108)
- MORN4, MOSPD2, MPP1, MPPE1, MPPED1, MREG, MROH1, MRPL21, MRPL32, MRPL54, MRPS10, MRPS2, MRPS30, MRPS35, MRTFA, MSI2, MT1X, MT4, MTA3, MTERF3, MTMR11, MTMR6, MTPAP, MUC2, MUC20, MUS81, MVD, MVP, MYEOV, MYG1, MYH7, MYL12A, MYL12B, MYL6, MYLIP, MYO19, MYO1C, MYO1E, MYO9A, MYO9B, NAA15, NAA20, NAB2, NABP2, NACC2, NAIF1, NBAS, NBEAL1, NCAPH, NCBP3, NDC1, NDE1, NDRG4, NDUFA1, NDUFA9, NECAP1, NECTIN4, NEIL2, NELFA, NES, NFIC, NFKBIB, NFKBIL1, NFYA, NHLRC2, NIBAN2, NKAP, NKD1, NKD2, NLE1, NLRC4, NMD3, NNMT, NOB1, NOC4L, NOCT, NOL3, NOP2, NOPCHAP1, NPAS1, NPAS2, NR1D1, NR1I2, NR2C2AP, NR6A1, NRAS, NRBP1, NSD3, NT5C3A, NUAK2, NUDT2, NUDT3, NUFIP1, NUP155, NUP214, NUP50, NUP54, NUP93, OARD1, ODC1, OGFRL1, ORM2, ORMDL2, OSBPL11, OSCAR, PA2G4, PAK1, PALM2AKAP2, PALS2, PAM16, PANK4, PAQR3, PARD3, PARP11, PARP16, PARP2, PATL1, PCBP1, PCBP4, PCIF1, PDCD10, PDCD11, PDCD2L, PDE12, PDE2A, PDE8A, PDE9A, PDGFB, PDHX, PDLIM3, PDLIM4, PDLIM5, PDLIM7, PDS5A, PDZD8, PEAR1, PELI1, PEMT, PER1, PES1, PEX14, PGAM5, PGBD1, PGGT1B, PGM2, PHC2, PHF11, PHF19, PI4K2A, PI4KA (PMID 25562108)
- PIAS1, PIAS3, PIGC, PIGL, PIK3CB, PIM3, PIP4K2A, PIP4K2C, PIR, PITHD1, PITPNC1, PITPNM1, PITPNM2, PITRM1, PLCD3, PLCH2, PLD6, PLEC, PLEKHA3, PLEKHA6, PLEKHA7, PLEKHF2, PLEKHH2, PLEKHM1, PLEKHM2, PLGRKT, PLIN3, PLK2, PLRG1, PMM2, PNP, POC1B, POLD4, POLE4, POLK, POLR1D, POLR1E, POLR3E, POLR3G, POR, POT1, POU2F1, PPDPF, PPFIBP1, PPID, PPIG, PPIH, PPIL4, PPP1R13L, PPP1R15B, PPP2CB, PPP2R5B, PPP6R1, PRICKLE3, PRKCZ, PRKD2, PRORP, PRPF18, PRPF40B, PRPH, PRR14, PRRC2C, PSMB3, PTBP3, PTGR1, PTHLH, PTPN14, PTPN2, PTPN21, PTPN23, PTPN3, PTPRG, PTS, PUF60, PUS3, PUS7L, PVR, PWWP2A, PXN, PYROXD1, R3HDM4, RAB21, RAB31, RAB33B, RAB5IF, RABGAP1L, RABGGTB, RAD54L2, RADX, RAI14, RALB, RAP1A, RAP1GAP2, RAP1GDS1, RASAL2, RASSF8, RBIS, RBM18, RBM33, RBM47, RBM6, RBM7, RBMS2, RBMX2, RBP1, RBPMS2, RCAN3, RCHY1, RCL1, RDX, RELT, REPS1, RFK, RGL1, RGS2, RHBDF1, RHOC, RHOF, RHOG, RHOT1, RHOU, RHPN2, RICTOR, RIN3, RINT1, RIOK3, RIPOR1, RMP24, RMP64, RND1, RNF11, RNF115, RNF123, RNF138, RNF14, RNF20, RNF214, RNF217, RNF38, RNF44, RNF7, RNH1, RNPS1, RPH3AL, RPL22L1, RRAS, RRAS2, RRP8, RRP9, RSF1 (PMID 25562108)
- RSPH3, RSRC1, RSRC2, RTF2, RTN4, RTTN, RUSC2, RWDD1, S100A13, S100A14, S100A16, S100A2, S100A3, S100A6, S100A9, SAE1, SAMD8, SAP130, SARNP, SART1, SAT1, SAT2, SBNO2, SCAMP2, SCNM1, SCYL1, SCYL2, SDCBP, SEC16A, SEC24B, SEC24C, SEMA3F, SEMA4C, SENP1, SEPSECS, SERAC1, SERPINB1, SERPINB8, SERTAD1, SETD7, SETD9, SF3A1, SF3B2, SF3B4, SFR1, SGF29, SGTA, SH2D2A, SH3BGRL2, SH3BP2, SH3RF1, SH3RF2, SHC2, SHKBP1, SIL1, SIPA1, SIPA1L1, SIRT1, SIRT7, SKAP2, SKIC2, SKIL, SLC10A7, SLC12A6, SLC16A5, SLC23A2, SLC25A16, SLC25A25, SLC25A36, SLC25A37, SLC25A38, SLC25A51, SLC2A8, SLC35A3, SLC37A3, SLC44A2, SLC9A7, SLK, SLU7, SMAD3, SMAGP, SMARCA4, SMG7, SMIM13, SMTN, SNRPA, SNW1, SNX11, SNX12, SNX2, SOCS4, SOCS7, SOWAHC, SOX4, SP140L, SPATA13, SPATA2L, SPMIP4, SPOCD1, SPP1, SPPL2A, SPRYD3, SPTBN1, SPTY2D1, SRBD1, SREBF1, SREBF2, SRF, SRFBP1, SRGAP1, SRRM1, SRRM2, SRSF12, STAMBP, STAT5A, STBD1, STK3, STN1, STRAP, STRIP1, STRN3, STX12, STX8, SUPT5H, SYNE3, SYNJ1, SZRD1, TAF12, TAF4B, TAF5, TAF5L, TAGLN2, TAGLN3, TAOK1, TAT, TATDN3, TBC1D10A, TBC1D19, TBC1D22B, TBC1D7, TBC1D8, TBCE, TBK1, TBL3, TBX19, TCAIM, TCERG1, TCF12, TCOF1, TCP11L1 (PMID 25562108)
- TCP11L2, TENT5B, TERF2IP, TGM2, THAP1, THAP9, THBS1, THOP1, TICAM1, TIMELESS, TIPIN, TKT, TLCD5, TLE3, TMBIM1, TMBIM4, TMC6, TMC7, TMC8, TMEM11, TMEM126A, TMEM131L, TMEM170A, TMEM18, TMEM192, TMEM198, TMEM33, TMEM54, TMEM65, TMOD3, TNFAIP8, TNFRSF1A, TNFRSF25, TNPO3, TNS4, TOM1, TOM1L1, TOMM34, TOP1, TOR4A, TPD52, TRAF3IP2, TRAF6, TRAPPC11, TRAPPC14, TREM1, TRIM11, TRIM25, TRIM33, TRIM5, TRIP12, TRIQK, TRMT1, TRMT5, TRPV2, TSC22D3, TSKU, TSPAN1, TSPAN5, TSPO, TTC27, EMC2, TTC39A, TTC9, TTC9C, TTF1, TUBA1B, TUBA4A, TUBB2A, TUBGCP4, TUBGCP6, TUT7, TVP23C, TXNDC15, TYW1, TYW3, U2AF1L4, UAP1L1, UBALD2, UBAP1, UBE2F, UBE2W, UBL3, UBOX5, UBXN1, UBXN2A, UBXN2B, UCKL1, UCN, UCP2, UFSP2, UGP2, UHMK1, ULK1, UNC13D, UQCC2, USP32, USP35, USP4, USP6NL, UTP6, UVRAG, UXT, VARS1, VASP, VAT1, VCAN, VCL, VMP1, VNN1, VPS26C, VPS28, VPS72, VSIR, WARS2, WDFY1, WDFY2, WDR1, WDR74, WDR75, WEE1, WIPF2, WSB2, XAB2, XIAP, YAF2, YIPF4, YIPF6, YOD1, YWHAH, ZBED6, ZBTB20, ZBTB24, ZBTB25, ZBTB7A, ZC3H15, ZC3H7A, ZCCHC4, ZDHHC18, ZDHHC6, ZFP36, ZFP36L1, ZFR, ZFY, ZG16B, ZIC2, ZNF114, ZNF133, ZNF136, ZNF16 (PMID 25562108)
